# RTG3 regulon

Organism: Saccharomyces cerevisiae S288C
Source: Gene Ontology annotations (SGD)

Activated targets (1):
- CIT2 (S000000598), citrate (Si)-synthase CIT2: target of DNA-binding transcription factor activity, RNA polymerase II-specific, direct assay, PMID 9032238; target of DNA-binding transcription factor activity, RNA polymerase II-specific, mutant phenotype, PMID 9032238; target of positive regulation of transcription by RNA polymerase II, direct assay, PMID 9032238; target of positive regulation of transcription by RNA polymerase II, mutant phenotype, PMID 9032238

Regulator gene: S000000199, Rtg3p
